Organism: Methylorubrum populi (strain ATCC BAA-705 / NCIMB 13946 / BJ001) (Methylobacterium populi)

Sub-pathway: D-glyceraldehyde 3-phosphate and acetaldehyde from 2-deoxy-alpha-D-ribose 1-phosphate
Step 1 of 2: Phosphopentomutase, gene deoB (Mpop_1825), UniProt B1ZIG8, EC 5.4.2.7
  2-deoxy-alpha-D-ribose 1-phosphate = 2-deoxy-D-ribose 5-phosphate [RHEA:27658]
  alpha-D-ribose 1-phosphate = D-ribose 5-phosphate [RHEA:18793]
  Cofactors: Mn(2+)
  Location: Cytoplasm
  Evidence for the pathway: by sequence model

Pathway: 2-deoxy-D-ribose 1-phosphate degradation (carbohydrate degradation) in Methylorubrum populi (strain ATCC BAA-705 / NCIMB 13946 / BJ001) (Methylobacterium populi).
